Phthalic Acids
Homo sapiens, Comparative Toxicogenomics Database, MeSH D010795

Phthalic Acids affects the methylation of gene:
- AIRIM, AMPH, CFAP46, COL5A3, DIP2C, DNAJC5, HLA-A, KAZN, MYO18A, NOTCH3, RASGEF1B, RNF39, TPO (PMID 35325772)

Phthalic Acids results in increased expression of mRNA:
- CD68, IL6 (PMID 34585354)
- CXCL8 (PMID 35584204)

Phthalic Acids metabolite results in increased expression of protein:
- CRP (PMID 21349512)

Phthalic Acids results in increased activity of protein:
- ESR1 (PMID 16756374)

Phthalic Acids results in decreased expression of mRNA:
- MIR185 (PMID 26090578)

Phthalic Acids analog binds to protein:
- NR1I3 (PMID 25938866)

Phthalic Acids results in decreased methylation of gene:
- SLC6A19 (PMID 37741207)

Interactions in context:
- ABCB1 gene SNP results in increased susceptibility to Phthalic Acids (PMID 23874772)
- Phthalic Acids analog inhibits the reaction [Dihydrotestosterone binds to and results in increased activity of AR protein] (PMID 20943248)
- [Parabens deficiency co-treated with Phthalic Acids deficiency] results in decreased expression of B2M mRNA (PMID 36746253)
- [Parabens deficiency co-treated with Phthalic Acids deficiency] results in decreased expression of CDKN2B mRNA (PMID 36746253)
- [Parabens deficiency co-treated with Phthalic Acids deficiency] results in increased expression of COL4A5 mRNA (PMID 36746253)
- [Parabens deficiency co-treated with Phthalic Acids deficiency] results in increased expression of DDIT4 mRNA (PMID 36746253)
- [Parabens deficiency co-treated with Phthalic Acids deficiency] results in decreased expression of DKK1 mRNA (PMID 36746253)
- [Parabens deficiency co-treated with Phthalic Acids deficiency] results in decreased expression of FAAP24 mRNA (PMID 36746253)
- FLG gene polymorphism affects the susceptibility to and affects the transport of and affects the metabolism of Phthalic Acids (PMID 24380925)
- [Phthalic Acids results in increased abundance of di-n-octyl phthalate metabolite] which results in increased secretion of HAVCR1 protein (PMID 33052911)
- [Parabens deficiency co-treated with Phthalic Acids deficiency] results in decreased expression of HHEX mRNA (PMID 36746253)
- [Parabens deficiency co-treated with Phthalic Acids deficiency] results in decreased expression of IRS1 mRNA (PMID 36746253)
- [Parabens deficiency co-treated with Phthalic Acids deficiency] results in decreased expression of ITGB4 mRNA (PMID 36746253)
- [Phthalic Acids results in increased abundance of di-n-octyl phthalate metabolite] which results in increased secretion of LCN2 protein (PMID 33052911)
- [Phthalic Acids results in increased abundance of monobutyl phthalate] which results in decreased methylation of LOXL3 gene (PMID 37741207)
- [Parabens deficiency co-treated with Phthalic Acids deficiency] results in decreased expression of MAP2K4 mRNA (PMID 36746253)
- [Parabens deficiency co-treated with Phthalic Acids deficiency] results in increased expression of MCM7 mRNA (PMID 36746253)
- [Parabens deficiency co-treated with Phthalic Acids deficiency] results in increased expression of MLLT4 mRNA (PMID 36746253)
- [Parabens deficiency co-treated with Phthalic Acids deficiency] results in decreased expression of MNAT1 mRNA (PMID 36746253)
- [Parabens deficiency co-treated with Phthalic Acids deficiency] results in increased expression of MSH2 mRNA (PMID 36746253)
- [Parabens deficiency co-treated with Phthalic Acids deficiency] results in decreased expression of MYD88 mRNA (PMID 36746253)
- [Parabens deficiency co-treated with Phthalic Acids deficiency] results in increased expression of NRAS mRNA (PMID 36746253)
- [Parabens deficiency co-treated with Phthalic Acids deficiency] results in increased expression of NUPR1 mRNA (PMID 36746253)
- [Parabens deficiency co-treated with Phthalic Acids deficiency] results in decreased expression of PIK3CA mRNA (PMID 36746253)
- [Parabens deficiency co-treated with Phthalic Acids deficiency] results in decreased expression of PLAU mRNA (PMID 36746253)
- [Parabens deficiency co-treated with Phthalic Acids deficiency] results in decreased expression of POLB mRNA (PMID 36746253)
- [Parabens deficiency co-treated with Phthalic Acids deficiency] results in decreased expression of PPP2CB mRNA (PMID 36746253)
- [Parabens deficiency co-treated with Phthalic Acids deficiency] results in decreased expression of SF3B1 mRNA (PMID 36746253)
- [Phthalic Acids results in increased abundance of Dibutyl Phthalate] which results in increased expression of and results in increased secretion of SHBG protein (PMID 28637469)
- [Phthalic Acids results in increased abundance of mono-benzyl phthalate] which results in increased expression of and results in increased secretion of SHBG protein (PMID 28637469)
- [Parabens deficiency co-treated with Phthalic Acids deficiency] results in increased expression of SMAD4 mRNA (PMID 36746253)
- [Parabens deficiency co-treated with Phthalic Acids deficiency] results in decreased expression of SPRY2 mRNA (PMID 36746253)
- [Parabens deficiency co-treated with Phthalic Acids deficiency] results in decreased expression of TLR4 mRNA (PMID 36746253)
- [Parabens deficiency co-treated with Phthalic Acids deficiency] results in decreased expression of TNFRSF10C mRNA (PMID 36746253)

Effects on cell and tissue processes:
- Phthalic Acids affects behavior (PMID 31652105)
- [[Phthalic Acids results in increased abundance of di-n-octyl phthalate metabolite] which results in increased cellular response to oxidative stress] which results in increased abundance of 8-Hydroxy-2'-Deoxyguanosine, in Urine (PMID 33052911)
- [[Phthalic Acids results in increased abundance of di-n-octyl phthalate metabolite] which results in increased cellular response to oxidative stress] which results in increased abundance of F2-Isoprostanes, in Urine (PMID 33052911)
- Phthalic Acids results in decreased cognition, in Brain (PMID 32716663)
- [[Phthalic Acids results in increased cytokine production involved in inflammatory response] which results in increased expression of IL6 mRNA] which results in decreased cognition, in Placenta (PMID 34585354)
- [[Phthalic Acids results in increased production of molecular mediator involved in inflammatory response] which results in increased expression of CD68 mRNA] which results in decreased cognition, in Placenta (PMID 34585354)
- [[Phthalic Acids results in increased abundance of 2-ethyl-5-carboxypentyl phthalate] which results in decreased corticotropin-releasing hormone secretion] which results in decreased secretion of CRH protein, in Serum (PMID 31093596)
- [[Phthalic Acids results in increased abundance of mono(2-ethyl-5-hydroxyhexyl) phthalate] which results in decreased corticotropin-releasing hormone secretion] which results in decreased secretion of CRH protein, in Serum (PMID 31093596)
- [[Phthalic Acids results in increased abundance of mono(2-ethyl-5-oxohexyl)phthalate] which results in decreased corticotropin-releasing hormone secretion] which results in decreased secretion of CRH protein, in Serum (PMID 31093596)
- [[Phthalic Acids results in increased abundance of mono-benzyl phthalate] which results in decreased dehydroepiandrosterone secretion] which results in decreased abundance of Dehydroepiandrosterone Sulfate, in Serum (PMID 28637469)
- [Phthalic Acids results in increased abundance of mono-benzyl phthalate] which results in decreased development of secondary male sexual characteristics, in Genitalia, Male (PMID 28637469)
- Phthalic Acids affects DNA methylation on cytosine within a CG sequence, in Blood (PMID 32755991)
- Phthalic Acids affects DNA methylation on cytosine within a CG sequence, in Blood Buffy Coat (PMID 35325772)
- Phthalic Acids affects DNA methylation on cytosine within a CG sequence, in Mouth, Epithelial Cells (PMID 35325772)
- [Phthalic Acids results in increased abundance of Diethylhexyl Phthalate] which affects DNA methylation on cytosine within a CG sequence, in Fetal Blood (PMID 37120575)
- [Phthalic Acids results in increased abundance of mono(2-ethyl-5-hydroxyhexyl) phthalate] which affects DNA methylation on cytosine within a CG sequence, in Fetal Blood (PMID 37120575)
- [Phthalic Acids results in increased abundance of mono(2-ethyl-5-oxohexyl)phthalate] which affects DNA methylation on cytosine within a CG sequence, in Fetal Blood (PMID 37120575)
- [Phthalic Acids results in increased abundance of monobutyl phthalate] which affects DNA methylation on cytosine within a CG sequence, in Fetal Blood (PMID 37120575)
- [Phthalic Acids results in increased abundance of Dibutyl Phthalate] which results in decreased embryonic hindlimb morphogenesis, in Femur (PMID 24503621)
- [Phthalic Acids results in increased abundance of Diethylhexyl Phthalate] which results in decreased embryonic hindlimb morphogenesis, in Femur (PMID 24503621)
- [Phthalic Acids results in increased abundance of diethyl phthalate] which results in decreased embryonic hindlimb morphogenesis, in Femur (PMID 24503621)
- [[Phthalic Acids results in increased abundance of Diethylhexyl Phthalate] which results in increased estradiol secretion] which results in increased abundance of Estradiol, in Serum (PMID 28637469)
- [[Phthalic Acids results in increased abundance of monoethyl phthalate] which results in decreased estradiol secretion] which results in decreased abundance of Estradiol, in Serum (PMID 28637469)
- Phthalic Acids affects glucose metabolic process, in Blood (PMID 25726127)
- Phthalic Acids results in increased lipid biosynthetic process, in Serum (PMID 22472124)
- Fatty Acids, Omega-6 affects the reaction [[Phthalic Acids results in increased abundance of mono(2-ethyl-5-hydroxyhexyl) phthalate] which results in decreased muscle contraction], in Hand (PMID 27581612)
- Fatty Acids, Omega-6 affects the reaction [[Phthalic Acids results in increased abundance of mono(2-ethyl-5-oxohexyl)phthalate] which results in decreased muscle contraction], in Hand (PMID 27581612)
- Fatty Acids, Omega-6 affects the reaction [[Phthalic Acids results in increased abundance of monobutyl phthalate] which results in decreased muscle contraction], in Hand (PMID 27581612)
- [Phthalic Acids results in increased abundance of mono(2-ethyl-5-hydroxyhexyl) phthalate] which results in decreased muscle contraction, in Hand (PMID 27581612)
- [Phthalic Acids results in increased abundance of mono(2-ethyl-5-oxohexyl)phthalate] which results in decreased muscle contraction, in Hand (PMID 27581612)
- [Phthalic Acids results in increased abundance of monobutyl phthalate] which results in decreased muscle contraction, in Hand (PMID 27581612)
- Phthalic Acids affects ncRNA transcription, in Placenta (PMID 29385630)
- [FLG gene polymorphism affects the susceptibility to Phthalic Acids] which affects phthalate metabolic process, in Urine (PMID 24380925)
- Phthalic Acids affects phthalate metabolic process, in Urine (PMID 24380925)
- [Phthalic Acids affects progesterone metabolic process] which affects the abundance of Progesterone, in Serum (PMID 34987188)
- [[Phthalic Acids results in increased abundance of mono(carboxy-isooctyl)phthalate] which results in decreased progesterone secretion] which results in decreased secretion of Progesterone, in Serum (PMID 31093596)
- [Phthalic Acids affects regulation of corticotropin-releasing hormone secretion] which affects the expression of CRH protein, in Serum (PMID 34987188)
- [Parabens deficiency co-treated with Phthalic Acids deficiency] affects regulation of gene expression, in Breast (PMID 36746253)
- Phthalic Acids affects regulation of glomerular filtration, in Kidney (PMID 33052911)
- Phthalic Acids affects regulation of miRNA-mediated gene silencing, in Placenta (PMID 26090578)
- [[Phthalic Acids results in increased abundance of monobutyl phthalate] which affects regulation of triglyceride biosynthetic process] which results in decreased abundance of Triglycerides, in Blood (PMID 37741207)
- Phthalic Acids results in decreased respiratory system process, in Lung (PMID 30737192)
- Phthalic Acids affects social behavior (PMID 32073305)
- [[Phthalic Acids results in increased abundance of monoethyl phthalate] which results in decreased testosterone secretion] which results in decreased secretion of Testosterone, in Serum (PMID 31093596)
- [[Phthalic Acids results in increased abundance of mono(2-ethyl-5-hydroxyhexyl) phthalate] which results in increased thyroid hormone generation] which results in increased secretion of Triiodothyronine, in Serum (PMID 31093596)
- [[Phthalic Acids results in increased abundance of mono(2-ethyl-5-oxohexyl)phthalate] which results in increased thyroid hormone generation] which results in increased secretion of Triiodothyronine, in Serum (PMID 31093596)
- [[Phthalic Acids results in increased abundance of mono-benzyl phthalate] which results in increased thyroid hormone generation] which results in increased secretion of Triiodothyronine, in Serum (PMID 31093596)
- [[Phthalic Acids results in increased abundance of monobutyl phthalate] which results in increased thyroid hormone generation] which results in increased secretion of Thyroxine, in Serum (PMID 31093596)
- [[Phthalic Acids results in increased abundance of monobutyl phthalate] which results in increased thyroid hormone generation] which results in increased secretion of Triiodothyronine, in Serum (PMID 31093596)
- [[Phthalic Acids results in increased abundance of mono(carboxy-isooctyl)phthalate] which results in increased thyroid hormone generation] which results in increased secretion of Thyroxine, in Serum (PMID 31093596)
- [[Phthalic Acids results in increased abundance of mono(carboxy-isooctyl)phthalate] which results in increased thyroid hormone generation] which results in increased secretion of Triiodothyronine, in Serum (PMID 31093596)
- [[Phthalic Acids results in increased abundance of mono-isobutyl phthalate] which results in increased thyroid hormone generation] which results in increased secretion of Triiodothyronine, in Serum (PMID 31093596)
- [Phthalic Acids affects thyroid hormone metabolic process] which affects the abundance of Thyroxine, in Serum (PMID 34987188)
